Mechanisms of anticoagulant and cytoprotective actions of the protein C pathway
Mechanisms of anticoagulant and cytoprotective actions of the protein C pathway. E.A.M. Bouwens, et al. J Thromb Haemost. ;11(0 1):242-253. PMC3713536, F1

The three major reactions of the protein C pathway, depicted from left to right, are protein C activation, the anticoagulant protein C pathway, and the cytoprotective protein C pathway. (left) Protein C activation. Physiological activation of protein C (PC) by the thrombin (IIa)-thrombomodulin (TM) complex on the surface of endothelial cells is facilitated by EPCR. (middle) The anticoagulant protein C pathway. APC exerts its anticoagulant activities by proteolytic inactivation of FVa and FVIIIa aided by PS on negatively charged phospholipid membranes. (right) The cytoprotective protein C pathway. APC associated with EPCR cleaves PAR1 to initiate cell signalling with cytoprotective effects that may include anti-inflammatory and anti-apoptotic activities, altered gene expression profiles, and barrier protective effects.
